Organism: Methylorubrum extorquens (strain PA1) (Methylobacterium extorquens)

Member: Coenzyme PQQ synthesis protein B, gene pqqB (Mext_1819), UniProt A9W3R2
  Function: May be involved in the transport of PQQ or its precursor to the periplasm.
  Evidence for the pathway: by sequence model
Member: PqqA peptide cyclase, gene pqqE (Mext_1817), UniProt A9W3R0, EC 1.21.98.4
  [PQQ precursor protein] + S-adenosyl-L-methionine = E-Y cross-linked-[PQQ precursor protein] + 5'-deoxyadenosine + L-methionine + H(+) [RHEA:56836]
  Cofactors: [4Fe-4S] cluster
  Function: Catalyzes the cross-linking of a glutamate residue and a tyrosine residue in the PqqA protein as part of the biosynthesis of pyrroloquinoline quinone (PQQ).
  Evidence for the pathway: by sequence model

Pathway: pyrroloquinoline quinone biosynthesis (cofactor biosynthesis) in Methylorubrum extorquens (strain PA1) (Methylobacterium extorquens).
